Defb14: innate immunity interactions
Curated in InnateDB. Organism: Mus musculus.

CCR2 interacts with Defb14 (physical association). fluorescence-activated cell sorting, epithelial cell, embryonic kidney cell line, PMID 20483750